# Nicolaides-Baraitser syndrome
KEGG disease H01402
Category: Congenital malformation

Nicolaides-Baraitser syndrome (NBS) is characterized by sparse hair, distinctive facial morphology, distal-limb anomalies, and intellectual disability. Heterozygous missense mutations in SMARCA2 cause this disease.

[Genes]
- SMARCA2 (SWI/SNF related BAF chromatin remodeling complex subunit ATPase 2)

[Classification]
- Human diseases in ICD-11 classification > 20 Developmental anomalies > Multiple developmental anomalies or syndromes > LD2F  Syndromes with multiple structural anomalies, without predominant body system involvement

[Cross-references]
- ICD-11: LD2F.1Y
- MeSH: C536116
- OMIM: 601358

[References]
- Van Houdt JK et al. Heterozygous missense mutations in SMARCA2 cause Nicolaides-Baraitser syndrome. Nat Genet 44:445-9, S1 (2012) doi:10.1038/ng.1105
- Santen GW et al. SWI/SNF complex in disorder: SWItching from malignancies to intellectual disability. Epigenetics 7:1219-24 (2012) doi:10.4161/epi.22299
